MNXR173608: gamma-L-glutamyl-[acp] carboxy-lyase (4-aminobutyryl-[acp]-forming)

Reaction: CO2 (MNXM13) + 4-Aminobutyryl-[acp] (MNXM97428) = gamma-L-Glutamyl-ACP (MNXM727094)
Not balanced or not checked.
Compounds:
- CO2 (MNXM13; chebi:16526), CO2, charge 0, SMILES O=C=O
- 4-Aminobutyryl-[acp] (MNXM97428; chebi:81452), C4H8NOS*, charge 0, SMILES [*]SC(=O)CCCN
- gamma-L-Glutamyl-ACP (MNXM727094; seedM:cpd17990), C5H8NO3S*, charge 0, SMILES [*]SC(=O)CC[C@H]([NH3+])C(=O)[O-]
EC numbers: 4.1.1.-; 4.1.1.95 (L-glutamyl-[BtrI acyl-carrier protein] decarboxylase)

The same reaction in each source database:
- ModelSEED rxn15861 (gamma-L-glutamyl-[acp] carboxy-lyase (4-aminobutyryl-[acp]-forming); R08907): gamma-L-Glutamyl-ACP = CO2 + GABA-ACP
